EC 2.7.9.1: pyruvate, phosphate dikinase (BRENDA) (part 6 of 8)

Post-translational modification:
- during seed development posttranslational down-regulation of PPDK in activity and amount by regulatory threonyl-phosphorylation PPDK regulatory protein; Oryza sativa [Chastain 2006]
- glucose starvation and the concomitant switch of the metabolism to amino acid catabolism may play a role in the post-translational processing of the PPDK. Either one or both of the processes, phosphorylation and proteolytic cleavage of PPDK, result in inactivation of the enzyme; Trypanosoma cruzi [Gonzalez-Marcano 2014]
- partial amino-terminal acetylation of the plastidic isozyme; Zea mays [Chen 2014]
- phosphoprotein (PPDK activity in C3 chloroplasts is light-regulated via reversible phosphorylation of an active-site Thr residue by the PPDK regulatory protein, i.e. C3 RP, a most unusual bifunctional protein kinase /protein phosphatase, overview); Arabidopsis thaliana [Chastain 2008]
- phosphoprotein (PPDK activity in C4 chloroplasts is light-regulated via reversible phosphorylation of an active-site Thr residue by the PPDK regulatory protein, i.e. C4 RP, a most unusual bifunctional protein kinase /protein phosphatase, overview); Zea mays [Chastain 2008]
- phosphoprotein (in C4 plants, pyruvate orthophosphate dikinase (PPDK) activity is tightly dark/light regulated by reversible phosphorylation of an active-site Thr residue, catalyzed by PPDK regulatory protein (PDRP). Phosphorylation and dephosphorylation of PPDK lead to its inactivation and activation, respectively. Light intensity rather than the light/dark transition regulates PPDK activity by modulating the reversible phosphorylation at Thr527 of PPDK in Zea mays. PDRP catalyzes the reversible phosphorylation of PPDK rapidly and efficiently, but a subtle conformational change around PPDK's active site Thr527 will affect its catalytic efficiency. Analysis by high-resolution mass spectrometry); Zea mays [Chen 2014]
- phosphoprotein (in C4 plants, pyruvate orthophosphate dikinase (PPDK) activity is tightly dark/light regulated by reversible phosphorylation of an active-site Thr residue, catalyzed by PPDK regulatory protein (PDRP). Phosphorylation and dephosphorylation of PPDK lead to its inactivation and activation, respectively. Light intensity rather than the light/dark transition regulates PPDK activity by modulating the reversible phosphorylation at Thr527 of PPDK in Zea mays. PDRP catalyzes the reversible phosphorylation of PPDK rapidly and efficiently, but a subtle conformational change around PPDK's active site Thr527 will affect its catalytic efficiency. Phosphorylation at Thr527 of PPDK is independent of the light/dark transition. The plastidic isozyme shows phosphorylation at four serine (Ser)/Thr residues, Thr527, Ser528, Thr309, and Ser506 are targets of PDRP. The two hydrogen bonds between the highly conserved residues Ser528 and Gly525 are required for PDRP-mediated phosphorylation of the active-site Thr527 of the isozyme. Analysis by high resolution mass spectrometry, locations of the four phosphorylation residues in the primary sequence and the three-dimensional structure of C4PPDK, modelling, overview); Zea mays [Chen 2014]
- phosphoprotein (in the darkened leaves of C3 plants PPDK is present largely as an inactive phosphorylated form); Solanum lycopersicum [Famiani 2016]
- phosphoprotein (phosphorylation and dephosphorylation of the enzyme by PPDK regulatory protein (RP) lead to inactivation and activation, respectively. Isoform RP2 is able to catalyse the dephosphorylation of the enzyme, although at a slower rate than isoformRP1); Arabidopsis thaliana [Astley 2011]
- phosphoprotein (phosphorylation/dephosphorylation by the PPDK regulatory protein RP at T456, RP-reaction described as PPDK-T456 + ADP = PPDK-T456P + AMP and PPDK-T456P + phophate = PPDK-T456 + diphosphate); Zea mays [Burnell 2006]
- phosphoprotein (rapid phosphorylation mechanism of the enzyme, phosphorylation at residue Thr527 of PPDK. The phosphorylation rate of the enzyme is increased at higher temperature of 31°C compared to control at 24°C); Oryza sativa Japonica Group [Wang 2015]
- phosphoprotein (reversible phosphorylation by maize pyruvate orthophosphate dikinase regulatory protein (PDRP) , structural analysis and molecular catalytic mechanism, overview. The homodimeric PPDK regulatory protein regulates the inorganic phosphate-dependent activation and ADP-dependent inactivation of PPDK by reversible phosphorylation. Residue Asp277 is used for protonating and deprotonating the target Thr residue of PPDK to promote nucleophilic attack); Zea mays [Jiang 2016]
- phosphoprotein (the 75 kDa enzyme form is phosphorylated at the highly conserved Thr481 residue. Phosphorlation leads to inactivation. The 100 kDa enzyme form is not phosphorylated); Trypanosoma cruzi [Gonzalez-Marcano 2014]
- phosphoprotein (the PPDK regulatory protein catalyses this light-dependent regulation of the enzyme by reversible phosphorylation of the active-site Thr456 residue); Zea mays [Chastain 2011]
- proteolytic modification (the enzyme is post-translationally modified by proteolytic cleavage, which leads to inactivation); Trypanosoma cruzi [Gonzalez-Marcano 2014]

Variants:
- 35 kDa C-terminal deletion mutant catalyzes the formation of a diphosphorylenzyme intermediate and diphosphate, but not the subsequent formation of phosphoenolpyruvate. A 25 kDa N-terminal deletion mutant catalyzes the second partial reaction but not the first one; [Clostridium] symbiosum [Xu 1995]
- application of ribozyme-mediated cleavage of the PPDK transcript to decrease PPDK transcript levels to 20% of normal level with an accompanying decrease in PPDK enzyme activity and decreased ATP levels to 3% of normal levels. Extracellular cleavage of PPDK mRNA by PPDK antisense RNA containing hammerhead ribozyme, overview; Giardia intestinalis [Feng 2008]
- construction of a PPDK deletion mutant, DELTAppdk, and a DELTAppdk/DELTApepck double deletion mutant; Trypanosoma brucei [Deramchia 2014]
- construction of an enzyme deletion mutant DELTAppdK from strain 2308, and of a double deletion mutant DELTApckADELTAppdK, also lacking phosphoenolpyruvate carboxykinase, both show a reduced growth phenotype, overview. But albeit impaired in growth, the DELTAppdK is still able to reach the replicative intracellular niche, but BABDELTAppdK fails to reach the chronic steady phase typical of virulent brucellae; Brucella abortus [Zuniga-Ripa 2014]
- development of a bioluminescent assay method for diphosphate, detection applied to single-nucleotide polymorphism analysis using one-base extension reaction, overview; Microbispora rosea [Arakawa 2008]
- direct pleiotropic effects of Opaque-2 mutation on PPDK, mechanism, epistatic relationship between PPDK and Opaque-2, detailed overview; Zea mays [Prioul 2008]
- generation of a DELTAppdk null mutant by recombinant homologous gene replacement with hygromycin B and phleomycin resistance markers. No difference in growth is observed between PPDK wild-type and null mutant parasite promastigotes, but the incorporation of precursors into storage compound mannogen changes in the mutant compared to wild-type, DELTAppdk promastigotes are able to incorporate 14C label into mannogen when they are incubated with alanine, glycerol, and aspartate. The label incorporation in wild-type and DELTAppdk promastigotes incubated with alanine is 98.6% and 78.9%, respectively; Leishmania mexicana [Rodriguez-Contreras 2014]
- point mutations introduced into exons 15, 16, 17, 18, and 19 of the maize PPDK gene to generate a construct altered at 17 amino acid positions at the C-terminus that mimicks the 3'-part of PPDK of Flaveria brownii (Asteraceae) encoding the C-terminal part of PPDK responsible for cold tolerance, two other constructs represent a fusion protein of the 3'-part of PPDK of Flaveria brownii (Asteraceae) and maize PPDK, a further construct of maize PPDK serves as a control; Zea mays [Ohta 2006]
- D280A (partial activity); [Clostridium] symbiosum [Ye 2001]
- E279A (partial activity); [Clostridium] symbiosum [Ye 2001]
- G525A (site-directed mutagenesis, the mutant shows no phosphorylation signal); Zea mays [Chen 2014]
- G525P (site-directed mutagenesis, the mutant shows no phosphorylation signal); Zea mays [Chen 2014]
- H458N (no activity); Zea mays [Chastain 2000, Chastain 2003]
- H529A (site-directed mutagenesis); Zea mays [Chen 2014]
- R135A (partial activity, 15 mutant enzymes studied); [Clostridium] symbiosum [Ye 2001]
- R219E/E271R/S262D (site-directed mutagensis, comparison of mutant to wild-type enzyme structure); [Clostridium] symbiosum [Lim 2007]
- S101F (a C to T single nucleotide polymorphism (SNP) in exon 2 of the gene encoding cytosolic pyruvate phosphate dikinase results in a change of serine to phenylalanine acid at amino acid position 101. The gene is named FLOURY ENDOSPERM 4-5 (FLO4-5). Co-segregation between the floury phenotype and the flo4-5 is observed. PPDK is expressed at considerably higher levels in the flo4-5 mutant than in the wild type during the grain filling stage); Oryza sativa Japonica Group [Wang 2020]
- S506A (site-directed mutagenesis); Zea mays [Chen 2014]
- S528A (site-directed mutagenesis); Zea mays [Chen 2014]
- S528C (site-directed mutagenesis, the mutant shows a phosphorylation signal only slightly weaker than the wild-type enzyme due to the tighter binding of S528 to G525 compared to C528); Zea mays [Chen 2014]
- S528D (site-directed mutagenesis); Zea mays [Chen 2014]
- S528T (site-directed mutagenesis, the mutant shows no phosphorylation signal); Zea mays [Chen 2014]
- S528Y (site-directed mutagenesis, the mutant shows no phosphorylation signal); Zea mays [Chen 2014]
- T309A (site-directed mutagenesis); Zea mays [Chen 2014]
- T456D (no activity); Zea mays [Chastain 2003]
- T456E (no activity); Zea mays [Chastain 2000, Chastain 2003]
- T456F; Zea mays [Chastain 2000]
- T456F (1% activity with respect to wild type); Zea mays [Chastain 2003]
- T456S (111% activity with respect to wild type); Zea mays [Chastain 2003]
- T456V (98% activity with respect to wild type); Zea mays [Chastain 2003]
- T456Y; Zea mays [Chastain 2000]
- T456Y (6% activity with respect to wild type); Zea mays [Chastain 2003]
- T527A (site-directed mutagenesis); Zea mays [Chen 2014]
- T527D (site-directed mutagenesis); Zea mays [Chen 2014]

Subunits:
- PPDK contains a His445-containing domain, which is positioned close to the nucleotide binding domain and does not contact the PEP/pyruvate-binding domain, the enzyme shows two conformations and swivel motion of the His domain, upon detachment from the His domain, the two nucleotide-binding subdomains undergo a hinge motion that opens the active-site cleft, structure analysis, overview; [Clostridium] symbiosum [Lim 2007]
- modeling of the three-dimensional structure of the PPDK protein in a homology-modeling approach; Entamoeba histolytica [Stephen 2008]
- multilayered structure of Cent-I protein in solution, chain structure of Cent-I in solution closely related to X-ray structure of native PPDK, three-dimensional structure calculated by different methods, topology of secondary structure indicated; [Clostridium] symbiosum [Lin 2006]
- phosphomonomer of about 95000 Dalton in rice as reference, SDS-PAGE, immunoblot; Oryza sativa [Chastain 2006]
- putative Brucella abortus 2308 PpdK, encoded by BAB1_0525, represents a complete protein of 887 amino acids with the PEP-binding (amino acids 19 to 376) and the TIM barrel (amino acids 530 to 883) domains characteristic of PEP-utilizing enzymes; Brucella abortus [Zuniga-Ripa 2014]
- role of the N- and C-termini on the orientation of the PPDK central domain, three-dimensional structure analysis; Zea mays, Trypanosoma brucei, Giardia intestinalis [Feng 2014]
- x * 103900, deduced from nucleotide sequence; Flaveria trinervia [Rosche 1990]
- x * 105000, recombinant enzyme PPDK, SDS-PAGE; Zea mays [Zhang 2014]
- x * 75000, short enzyme form, SDS-PAGE, x * 100000, long enzyme form, SDS-PAGE; Trypanosoma cruzi [Gonzalez-Marcano 2014]
- x * 92700, SDS-PAGE; Rhodospirillum rubrum [Ernst 1986]
- x * 94000, SDS-PAGE; [Clostridium] symbiosum, Zea mays, Arabidopsis thaliana, Mesembryanthemum crystallinum [South 1975, Smith 1994, Taylor 2010, Astley 2011, Trejo-Tellez 2010]
- x * 95000 immunoblot analysis; Zea mays [Chastain 2000]
- x * 95000, SDS-PAGE; Zea mays, Solanum lycopersicum, Hoya carnosa [Famiani 2016]
- x * 96000, recombinant His-tagged PPDK, SDS-PAGE; Brugia malayi [Raverdy 2008]
- x * 98000, SDS-PAGE; Entamoeba histolytica [Saavedra-Lira 1998]
- x * 98000, recombinant His-tagged enzyme, SDS-PAGE; Entamoeba histolytica [Saidin 2014]
- dimer; Flaveria trinervia [Minges 2017c]
- dimer (2 * 75000, SDS-PAGE); [Clostridium] symbiosum [Milner 1975]
- dimer (2 * 94000, SDS-PAGE); [Clostridium] symbiosum [Goss 1982]
- dimer (2 * 97600, analytical ultracentrifugation and gel filtration); Giardia intestinalis [Hiltpold 1999]
- dimer (the enzyme is active only in a dimeric form. Pyruvate phosphate dikinase dimerization influences the opening-closing motion of the nucleotide-binding domain (NBDs), and that this influence is mediated via the central domain of both chains); Flaveria trinervia [Ciupka 2017]
- hexamer (6 * 58000, SDS-PAGE); Acetobacter aceti [Schwitzguebel 1979]
- homodimer (x * 100000, SDS-PAGE, homomeric dimer, calculated from theoretical weight and chromatography, more similar to bacterial PPDKs (dimer) than protists or plants (tetramer)); Thermoproteus tenax [Tjaden 2006]
- homodimer (x * 96000, PPDK of Clostridium symbiosum, three consecutive structural domains connected by helical linkers, X-ray crystal structure); [Clostridium] symbiosum [Lin 2006]
- homotetramer (4 * 95000, the enzyme is maximally active as a homotetramer and is inactive in the dimeric and monomeric forms); Zea mays [Chastain 2011]
- monomer (1 * 13438, recombinant protein of the central domain of PPDK (Cent-I protein), mass spectrometry, chromatography); [Clostridium] symbiosum [Lin 2006]
- monomer or dimer; Trypanosoma cruzi [Gonzalez-Marcano 2016]
- tetramer (4 * 100000, SDS-PAGE); Entamoeba histolytica [Saavedra 2005]
- tetramer (4 * 94000, SDS-PAGE); Zea mays [Hatch 1975, Sugiyama 1973]
- tetramer (4 * 94800, gel filtration); Echinochloa crus-galli [Simon 1996]
- tetramer (4 * 95000, dissociates into largely inactive dimers and tetramers when subjected to cold temperatures in vitro); Zea mays [Chastain 2003]
- tetramer (molecular filtration); Entamoeba histolytica [Saavedra-Lira 1998]

Molecular weight:
- different isoforms of one of the two cytosolic isoforms of PPDK of maize distinguished by pI value, molecular mass and altered amino acid positions in identified peptides by isoelectric focusing, 2-D electrophoresis and liquid chromatography; Zea mays [Mechin 2007]
- mass spectral determination of Cent-I recombinant protein (residues 381-512 of the native PPDK), native molecular weight determined by gel filtration chromatography is 13438; [Clostridium] symbiosum [Lin 2006]
- 100000 Da; Trypanosoma cruzi [Gonzalez-Marcano 2014]
- 100000 Da (4 * 100000, SDS-PAGE); Entamoeba histolytica [Saavedra 2005]
- 100000 Da (antibody recognition); Trypanosoma cruzi, Leishmania sp., Trypanosoma congolense, Trypanosoma brucei, Trypanosoma vivax, Crithidia sp., Phytomonas sp. [Bringaud 1998]
- 100000 Da (calculated); Trypanosoma brucei [Cosenza 2000]
- 100000 Da (monomeric enzyme form, gel filtration); Trypanosoma cruzi [Gonzalez-Marcano 2016]
- 100000 Da (x * 100000, SDS-PAGE, homomeric dimer, calculated from theoretical weight and chromatography, more similar to bacterial PPDKs (dimer) than protists or plants (tetramer)); Thermoproteus tenax [Tjaden 2006]
- 102300 Da (theoretical weight calculated from sequence); Thermoproteus tenax [Tjaden 2006]
- 103900 Da (x * 103900, deduced from nucleotide sequence); Flaveria trinervia [Rosche 1990]
- 104900 Da (cytosolic CyPPDK 2); Zea mays [Mechin 2007]
- 105000 Da; Zea mays [Zhang 2014]
- 105100 Da (cytosolic CyPPDK 2); Zea mays [Mechin 2007]
- 105700 Da (cytosolic CyPPDK 2); Zea mays [Mechin 2007]
- 13438 Da (1 * 13438, recombinant protein of the central domain of PPDK (Cent-I protein), mass spectrometry, chromatography); [Clostridium] symbiosum [Lin 2006]
- 150000 Da; Propionibacterium freudenreichii subsp. shermanii [Cooper 1974]
- 150000 Da (gel filtration); Propionibacterium freudenreichii subsp. shermanii [Milner 1975]
- 150000-160000 Da (equilibrium sedimentation and gel filtration); [Clostridium] symbiosum [Milner 1975]
- 169300 Da (sucrose density gradient sedimentation); Rhodospirillum rubrum [Ernst 1986]
- 170000 Da (gel filtration); [Clostridium] symbiosum [Goss 1982]
- 195000 Da (gel filtration); Giardia intestinalis [Hiltpold 1999]
- 198400 Da (gel electrophoresis); Giardia intestinalis [Hiltpold 1999]
- 200000 Da (homdimeric enzyme form, gel filtration); Trypanosoma cruzi [Gonzalez-Marcano 2016]
- 246800 Da (HPLC gel filtration); Rhodospirillum rubrum [Ernst 1986]
- 250000 Da (native protein, gelfiltration); Thermoproteus tenax [Tjaden 2006]
- 320000 Da (gel filtration on Sephadex G-200); Acetobacter aceti [Schwitzguebel 1979]
- 330000 Da (gel filtration on Sephrose 6B); Acetobacter aceti [Schwitzguebel 1979]
- 370000 Da (gel filtration on Sepharose 6B); Zea mays [Sugiyama 1973]
- 370000 Da (gel filtration, dark-treated inactive enzyme form); Zea mays [Sugiyama 1977]
- 372000 Da; Giardia intestinalis [Hrdy 1993]
- 385000 Da (gel filtration); Echinochloa crus-galli [Simon 1996]
- 387000 Da (sedimentation analysis); Zea mays [Hatch 1975, Sugiyama 1973]
- 58000 Da (6 * 58000, SDS-PAGE); Acetobacter aceti [Schwitzguebel 1979]
- 75000 Da; Trypanosoma cruzi [Gonzalez-Marcano 2014]
- 75000 Da (2 * 75000, SDS-PAGE); [Clostridium] symbiosum [Milner 1975]
- 91000 Da; Microbispora rosea subsp. aerata [Yoshino 2009]
- 92700 Da (x * 92700, SDS-PAGE); Rhodospirillum rubrum [Ernst 1986]
- 94000 Da (2 * 94000, SDS-PAGE); [Clostridium] symbiosum [Goss 1982]
- 94000 Da (4 * 94000, SDS-PAGE); Zea mays [Hatch 1975, Sugiyama 1973]
- 94000 Da (x * 94000, SDS-PAGE); [Clostridium] symbiosum, Zea mays, Arabidopsis thaliana, Mesembryanthemum crystallinum [South 1975, Smith 1994, Taylor 2010, Astley 2011, Trejo-Tellez 2010]
- 95000 Da (4 * 95000, dissociates into largely inactive dimers and tetramers when subjected to cold temperatures in vitro); Zea mays [Chastain 2003]
- 95000 Da (4 * 95000, the enzyme is maximally active as a homotetramer and is inactive in the dimeric and monomeric forms); Zea mays [Chastain 2011]
- 95000 Da (x * 95000 immunoblot analysis); Zea mays [Chastain 2000]
- 95000 Da (x * 95000, SDS-PAGE); Zea mays, Solanum lycopersicum, Hoya carnosa [Famiani 2016]
- 96000 Da (x * 96000, PPDK of Clostridium symbiosum, three consecutive structural domains connected by helical linkers, X-ray crystal structure); [Clostridium] symbiosum [Lin 2006]
- 96000 Da (x * 96000, recombinant His-tagged PPDK, SDS-PAGE); Brugia malayi [Raverdy 2008]
- 96300 Da (calculated); Flaveria brownii [Usami 1995]
- 96600 Da (calculated); Oryza sativa [Moons 1998]
- 97600 Da (2 * 97600, analytical ultracentrifugation and gel filtration); Giardia intestinalis [Hiltpold 1999]
- 98000 Da; Entamoeba histolytica [Saidin 2014]
- 98000 Da (x * 98000, SDS-PAGE); Entamoeba histolytica [Saavedra-Lira 1998]
- 99280 Da (cytosolic CyPPDK 2); Zea mays [Mechin 2007]

References:
[Hrdy 1993] Hrdy, I.; Mertens, E.; Nohynkova, E. Giardia intestinalis: detection and characterization of a pyruvate phosphate dikinase (1993), Exp. Parasitol., 76, 438-441.
[South 1975] South, D.J.; Reeves, R.E. Pyruvate, orthophosphate dikinase from Bacteroides symbiosus (1975), Methods Enzymol., 42C, 187-191.
[Milner 1975] Milner, Y.; Michaels, G.; Wood, H.G. Pyruvate,phosphate dikinase from Bacteroides symbiosus and Propionibacterium shermanii (1975), Methods Enzymol., 42C, 199-212.
[Hatch 1975] Hatch, M.D.; Slack, C.R. Pyruvate, Pi dikinase from leaves (1975), Methods Enzymol., 42C, 212-219.
[Cooper 1974] Cooper, R.A.; Kornberg, H.L. Phosphoenolpyruvate synthetase and pyruvate, phosphate dikinase (1974), The Enzymes, 3rd Ed. (Boyer,P. D. , Ed. ), 10, 631-649.
[Goss 1982] Goss, N.H.; Wood, H.G. Covalent chemistry of pyruvate, orthophosphate dikinase (1982), Methods Enzymol., 87, 51-66.
[Sugiyama 1973] Sugiyama, T. Purification, molecular, and catalytic properties of pyruvate phosphate dikinase from the maize leaf (1973), Biochemistry, 12, 2862-2868.
[Schwitzguebel 1979] Schwitzguebel, J.P.; Ettlinger, L. Pyruvate, orthophosphate dikinase from Acetobacter aceti (1979), Arch. Microbiol., 122, 103-108.
[Sugiyama 1977] Sugiyama, T.; Iwaki, H. Purification and partial characterization of inactive pyruvate orthophosphate dikinase from dark-treated maize leaves (1977), Agric. Biol. Chem., 41, 1239-1244.
[Rosche 1990] Rosche, E.; Westhoff, P. Primary structure of pyruvate, orthophosphate dikinase in the dicotyledonous C4 plant Flaveria trinervia (1990), FEBS Lett., 273, 116-121.
[Ernst 1986] Ernst, S.M.; Budde, R.J.A.; Chollet, R. Partial purification and characterization of pyruvate, orthophosphate dikinase from Rhodospirillum rubrum (1986), J. Bacteriol., 165, 483-488.
[Smith 1994] Smith, C.M.; Duff, S.M.; Chollet, R. Partial purification and characterization of maize-leaf pyruvate, orthophosphate dikinase regulatory protein: a low-abundance, mesophyll-chloroplast stromal protein (1994), Arch. Biochem. Biophys., 308, 200-206.
[Usami 1995] Usami, S.; Ohta, S.; Komari, T.; Burnell, J.N. Cold stability of pyruvate, orthophosphate dikinase of Flaveria brownii (1995), Plant Mol. Biol., 27, 969-980.
[Xu 1995] Xu, Y.; McGuire, M.; Dunaway-Mariano, D.; Martin, B.M. Separate site catalysis by pyruvate phosphate dikinase as revealed by deletion mutants (1995), Biochemistry, 34, 2195-2202.
[Simon 1996] Simon, J.P. Molecular forms and kinetic properties of pyruvate, Pi dikinase from two populations of barnyard grass (Echinochloa crus-galli) from sites of contrasting climates (1996), Aust. J. Plant Physiol., 23, 191-199.
[Bringaud 1998] Bringaud, F.; Baltz, D.; Baltz, T. Functional and molecular characterization of a glycosomal PPi-dependent enzyme in trypanosomatids: pyruvate, phosphate dikinase (1998), PROC. NATL. ACAD. SCI. USA, 95, 7963-7968.
[Moons 1998] Moons, A.; Valcke, R.; Van Montagu, M. Low-oxygen stress and water deficit induce cytosolic pyruvate orthophosphate dikinase (PPDK) expression in roots of rice, a C3 plant (1998), Plant J., 15, 89-98.
[Saavedra-Lira 1998] Saavedra-Lira, E.; Ramirez-Silva, L.; Perez-Montfort, R. Expression and characterization of recombinant pyruvate phosphate dikinase from Entamoeba histolytica (1998), Biochim. Biophys. Acta, 1382, 47-54.
[Hiltpold 1999] Hiltpold, A.; Thomas, R.M.; Kohler, P. Purification and characterization of recombinant pyruvate phosphate dikinase from Giardia (1999), Mol. Biochem. Parasitol., 104, 157-169.
[Chastain 2000] Chastain, C.J.; Botschner, M.; Harrington, G.E.; Thompson, B.J.; Mills, S.E.; Sarath, G.; Chollet, R. Further analysis of maize C(4) pyruvate,orthophosphate dikinase phosphorylation by its bifunctional regulatory protein using selective substitutions of the regulatory Thr-456 and catalytic His-458 residues (2000), Arch. Biochem. Biophys., 375, 165-170.
[Cosenza 2000] Cosenza, L.W.; Bringaud, F.; Baltz, T.; Vellieux, F.M. Crystallization and preliminary crystallographic investigation of glycosomal pyruvate phosphate dikinase from Trypanosoma brucei (2000), Acta Crystallogr. Sect. D, 56, 1688-1690.
[Ye 2001] Ye, D.; Wei, M.; McGuire, M.; Huang, K.; Kapadia, G.; Herzberg, O.; Martin, B.M.; Dunaway-Mariano, D. Investigation of the catalytic site within the ATP-grasp domain of Clostridium symbiosum pyruvate phosphate dikinase (2001), J. Biol. Chem., 276, 37630-37639.
[Chastain 2003] Chastain, C.J.; Chollet, R. Regulation of pyruvate, orthophosphate dikinase by ADP-/Pi-dependent reversible phosphorylation in C3 and C4 plants (2003), Plant Physiol. Biochem., 41, 523-532.
[Saavedra 2005] Saavedra, E.; Encalada, R.; Pineda, E.; Jasso-Chavez, R.; Moreno-Sanchez, R. Glycolysis in Entamoeba histolytica. Biochemical characterization of recombinant glycolytic enzymes and flux control analysis (2005), FEBS J., 272, 1767-1783.
[Burnell 2006] Burnell, J.N.; Chastain, C.J. Cloning and expression of maize-leaf pyruvate, Pi dikinase regulatory protein gene (2006), Biochem. Biophys. Res. Commun., 345, 675-680.
[Lin 2006] Lin, Y.; Lusin, J.D.; Ye, D.; Dunaway-Mariano, D.; Ames, J.B. Examination of the structure, stability, and catalytic potential in the engineered phosphoryl carrier domain of pyruvate phosphate dikinase (2006), Biochemistry, 45, 1702-1711.
[Stephen 2008] Stephen, P.; Vijayan, R.; Bhat, A.; Subbarao, N.; Bamezai, R.N. Molecular modeling on pyruvate phosphate dikinase of Entamoeba histolytica and in silico virtual screening for novel inhibitors (2008), J. Comput. Aided Mol. Des., 22, 647-660.
[Ohta 2006] Ohta, S.; Ishida, Y.; Usami, S. High-level expression of cold-tolerant pyruvate, orthophosphate dikinase from a genomic clone with site-directed mutations in transgenic maize (2006), Mol. Breed., 18, 29-38.
[Tjaden 2006] Tjaden, B.; Plagens, A.; Doerr, C.; Siebers, B.; Hensel, R. Phosphoenolpyruvate synthetase and pyruvate, phosphate dikinase of Thermoproteus tenax: key pieces in the puzzle of archaeal carbohydrate metabolism (2006), Mol. Microbiol., 60, 287-298.
[Mechin 2007] Mechin, V.; Thevenot, C.; Le Guilloux, M.; Prioul, J.L.; Damerval, C. Developmental analysis of maize endosperm proteome suggests a pivotal role for pyruvate orthophosphate dikinase (2007), Plant Physiol., 143, 1203-1219.
[Chastain 2006] Chastain, C.J.; Heck, J.W.; Colquhoun, T.A.; Voge, D.G.; Gu, X.Y. Posttranslational regulation of pyruvate, orthophosphate dikinase in developing rice (Oryza sativa) seeds (2006), Planta, 224, 924-934.
[Arakawa 2008] Arakawa, H.; Karasawa, K.; Munakata, E.; Obinata, R.; Maeda, M.; Suzuki, S.; Kamahori, M.; Kambara, H. Development of bioluminescent pyrophosphate assay using pyruvate phosphate dikinase and its application to single-nucleotide polymorphism analysis (2008), Anal. Biochem., 379, 86-90.
[Feng 2008] Feng, X.M.; Cao, L.J.; Adam, R.D.; Zhang, X.C.; Lu, S.Q. The catalyzing role of PPDK in Giardia lamblia (2008), Biochem. Biophys. Res. Commun., 367, 394-398.
[Lim 2007] Lim, K.; Read, R.J.; Chen, C.C.; Tempczyk, A.; Wei, M.; Ye, D.; Wu, C.; Dunaway-Mariano, D.; Herzberg, O. Swiveling domain mechanism in pyruvate phosphate dikinase (2007), Biochemistry, 46, 14845-14853.
[Prioul 2008] Prioul, J.L.; Mechin, V.; Damerval, C. Molecular and biochemical mechanisms in maize endosperm development: The role of pyruvate-Pi-dikinase and Opaque-2 in the control of C/N ratio (2008), C. R. Biol., 331, 772-779.
[Raverdy 2008] Raverdy, S.; Foster, J.M.; Roopenian, E.; Carlow, C.K. The Wolbachia endosymbiont of Brugia malayi has an active pyruvate phosphate dikinase (2008), Mol. Biochem. Parasitol., 160, 163-166.
[Chastain 2008] Chastain, C.J.; Xu, W.; Parsley, K.; Sarath, G.; Hibberd, J.M.; Chollet, R. The pyruvate, orthophosphate dikinase regulatory proteins of Arabidopsis possess a novel, unprecedented Ser/Thr protein kinase primary structure (2008), Plant J., 53, 854-863.
[Yoshino 2009] Yoshino, T.; Nishimura, T.; Mori, T.; Suzuki, S.; Kambara, H.; Takeyama, H.; Matsunaga, T. Nano-sized bacterial magnetic particles displaying pyruvate phosphate dikinase for pyrosequencing (2009), Biotechnol. Bioeng., 103, 130-137.
[Chastain 2011] Chastain, C.J.; Failing, C.J.; Manandhar, L.; Zimmerman, M.A.; Lakner, M.M.; Nguyen, T.H. Functional evolution of C4 pyruvate, orthophosphate dikinase (2011), J. Exp. Bot., 62, 3083-3091.
[Taylor 2010] Taylor, L.; Nunes-Nesi, A.; Parsley, K.; Leiss, A.; Leach, G.; Coates, S.; Wingler, A.; Fernie, A.R.; Hibberd, J.M. Cytosolic pyruvate,orthophosphate dikinase functions in nitrogen remobilization during leaf senescence and limits individual seed growth and nitrogen content (2010), Plant J., 62, 641-652.
[Astley 2011] Astley, H.; Parsley, K.; Aubry, S.; Chastain, C.; Burnell, J.; Webb, M.; Hibberd, J. The pyruvate, orthophosphate dikinase regulatory proteins of Arabidopsis are both bifunctional and interact with the catalytic and nucleotide-binding domains of pyruvate, orthophosphate dikinase (2011), Plant J., 68, 1070-1080.
[Trejo-Tellez 2010] Trejo-Tellez, L.; Stenzel, R.; Gomez-Merino, F.; Schmitt, J. Transgenic tobacco plants overexpressing pyruvate phosphate dikinase increase exudation of organic acids and decrease accumulation of aluminum in the roots (2010), Plant Soil, 326, 187-198.
[Saidin 2014] Saidin, S.; Yunus, M.H.; Zakaria, N.D.; Razak, K.A.; Huat, L.B.; Othman, N.; Noordin, R. Production of recombinant Entamoeba histolytica pyruvate phosphate dikinase and its application in a lateral flow dipstick test for amoebic liver abscess (2014), BMC Infect. Dis., 14, 182.
[Feng 2014] Feng, X.; Yang, C.; Zheng, W.; Wen, J. Structural and evolutionary characteristics of pyruvate phosphate dikinase in Giardia lamblia and other amitochondriate protozoa (2014), Chin. Med. Sci., 127, 4097-4103.
[Gonzalez-Marcano 2016] Gonzalez-Marcano, E.; Acosta, H.; Mijares, A.; Concepcion, J.L. Kinetic and molecular characterization of the pyruvate phosphate dikinase from Trypanosoma cruzi (2016), Exp. Parasitol., 165, 81-87.
[Zuniga-Ripa 2014] Zuniga-Ripa, A.; Barbier, T.; Conde-Alvarez, R.; Martinez-Gomez, E.; Palacios-Chaves, L.; Gil-Ramirez, Y.; Grillo, M.J.; Letesson, J.J.; Iriarte, M.; Moriyon, I. Brucella abortus depends on pyruvate phosphate dikinase and malic enzyme but not on Fbp and GlpX fructose-1,6-bisphosphatases for full virulence in laboratory models (2014), J. Bacteriol., 196, 3045-3057.
[Deramchia 2014] Deramchia, K.; Morand, P.; Biran, M.; Millerioux, Y.; Mazet, M.; Wargnies, M.; Franconi, J.M.; Bringaud, F. Contribution of pyruvate phosphate dikinase in the maintenance of the glycosomal ATP/ADP balance in the Trypanosoma brucei procyclic form (2014), J. Biol. Chem., 289, 17365-17378.
[Rodriguez-Contreras 2014] Rodriguez-Contreras, D.; Hamilton, N. Gluconeogenesis in Leishmania mexicana: contribution of glycerol kinase, phosphoenolpyruvate carboxykinase, and pyruvate phosphate dikinase (2014), J. Biol. Chem., 289, 32989-33000.
[Famiani 2016] Famiani, F.; Paoletti, A.; Battistelli, A.; Moscatello, S.; Chen, Z.H.; Leegood, R.C.; Walker, R.P. Phosphoenolpyruvate carboxykinase, pyruvate orthophosphate dikinase and isocitrate lyase in both tomato fruits and leaves, and in the flesh of peach and some other fruits (2016), J. Plant Physiol., 202, 34-44.
[Gonzalez-Marcano 2014] Gonzalez-Marcano, E.; Mijares, A.; Quinones, W.; Caceres, A.; Concepcion, J.L. Post-translational modification of the pyruvate phosphate dikinase from Trypanosoma cruzi (2014), Parasitol. Int., 63, 80-86.
[Wang 2015] Wang, Z.M.; Li, H.X.; Liu, X.F.; He, Y.; Zeng, H.L. Reduction of pyruvate orthophosphate dikinase activity is associated with high temperature-induced chalkiness in rice grains (2015), Plant Physiol. Biochem., 89, 76-84.
[Chen 2014] Chen, Y.B.; Lu, T.C.; Wang, H.X.; Shen, J.; Bu, T.T.; Chao, Q.; Gao, Z.F.; Zhu, X.G.; Wang, Y.F.; Wang, B.C. Posttranslational modification of maize chloroplast pyruvate orthophosphate dikinase reveals the precise regulatory mechanism of its enzymatic activity (2014), Plant Physiol., 165, 534-549.
[Jiang 2016] Jiang, L.; Chen, Y.B.; Zheng, J.; Chen, Z.; Liu, Y.; Tao, Y.; Wu, W.; Chen, Z.; Wang, B.C. Structural basis of reversible phosphorylation by maize pyruvate orthophosphate dikinase regulatory protein (2016), Plant Physiol., 170, 732-741.
[Zhang 2014] Zhang, H.; Xu, W.; Wang, H.; Hu, L.; Li, Y.; Qi, X.; Zhang, L.; Li, C.; Hua, X. Pyramiding expression of maize genes encoding phosphoenolpyruvate carboxylase (PEPC) and pyruvate orthophosphate dikinase (PPDK) synergistically improve the photosynthetic characteristics of transgenic wheat (2014), Protoplasma, 251, 1163-1173.
[Wang 2020] Wang, H.; Ham, T.H.; Im, D.E.; Lar, S.M.; Jang, S.G.; Lee, J.; Mo, Y.; Jeung, J.U.; Kim, S.T.; Kwon, S.W. A new SNP in rice gene encoding pyruvate phosphate dikinase (PPDK) associated with floury endosperm (2020), Genes (Basel), 11, 465 .
[Minges 2017c] Minges, A.; Ciupka, D.; Winkler, C.; Hoeppner, A.; Gohlke, H.; Groth, G. Structural intermediates and directionality of the swiveling motion of pyruvate phosphate dikinase (2017), Sci. Rep., 7, 45389 .
[Ciupka 2017] Ciupka, D.; Gohlke, H. On the potential alternate binding change mechanism in a dimeric structure of pyruvate phosphate dikinase (2017), Sci. Rep., 7, 8020 .